A pathway in Gallus gallus.

Interactions (the order is not curated; it follows the arrows of the diagram):
1. Fatty Acid Synthesis pathway -> Fatty acyl CoA (dashed line)
2. Fatty acyl CoA => Acyl dihydroxyacetone phosphate (catalysed by (GNPAT, AGPS))
3. Acyl dihydroxyacetone phosphate => Lysophosphatidic acid (catalysed by AYR1)
4. Lysophosphatidic acid => Phosphatidic acid (catalysed by (AGPAT1 (PRR29), AGPAT2, AGPAT5, AGPAT3, AGPAT4))
5. Phosphatidic acid => Diacylglycerol (catalysed by (PPAP2B (PLPP3), PPAP2A (PLPP1), PPAP2C))
6. Diacylglycerol => Triacylglycerol (catalysed by (DGAT2, DGAT1))
7. Triacylglycerol => Monoacylglycerol (catalysed by (LIPF, LPL, PNPLA2, LIPC, LIPE); dashed line)
8. Monoacylglycerol => Diacylglycerol (catalysed by (MOGAT1, MOGAT2, MOGAT3))
9. Fatty acyl CoA => Lysophosphatidic acid (catalysed by GPAM)
10. Fatty acyl CoA => Triacylglycerol (catalysed by (DGAT2, DGAT1))
11. Dihydroxyacetone phosphate => Acyl dihydroxyacetone phosphate (catalysed by (GNPAT, AGPS))
12. Dihydroxyacetone phosphate => Glycerol-3-phosphate (catalysed by GPD1 (GPD1L2))
13. Glycerol-3-phosphate => Lysophosphatidic acid
14. Glycerol => Glycerol-3-phosphate (catalysed by (GK (GK2), GK2))

Genes and proteins (19): PLPP3, GPD1L2, DGAT2, PRR29, PLPP1, MOGAT1, GNPAT, GK2, AGPAT2, LPL, GPAM, MOGAT2, PNPLA2, AGPS, AGPAT5, LIPC, AGPAT3, LIPE, AGPAT4

Metabolites: Diacylglycerol, Acyl dihydroxyacetone phosphate, Fatty acyl CoA, Glycerol, Triacylglycerol, Monoacylglycerol, Phosphatidic acid, Dihydroxyacetone phosphate, Lysophosphatidic acid, Glycerol-3-phosphate

This is the pathway: Triacylglyceride synthesis
Organism: Gallus gallus. WikiPathways WP782.
This pathway was inferred from Homo sapiens pathway WP325(r21363)] with a 62% conversion rate.
Classified as: triacylglycerol biosynthetic pathway

Triacylglyceride (or triglyceride) is a major component of skin oils, animal and vegetable fats, and supports the transfer of adipose and glucose between the liver and circulatory system. Triacylglyceride is synthesized from glycerol and three fatty acids. The terminal step of synthesis is performed by Diglyceride acyltransferase (DGAT).

Diagram labels: Only 1 of these enzymes is needed; Degradation Path